L-Tetrahydro-folic acid + L-Serine = 5,10-Methylene-tetrahydro-folic acid + Glycine + H2O ( Glycine and Serine metabolism )

Organism: Homo sapiens
Source: INOH (Pathway Commons 12) MI0035739

Steps:

1. Methylation reaction
Equation: L-Serine + L-Tetrahydro-folic acid <=> 5,10-Methylene-tetrahydro-folic acid + Glycine
Compartment: cell
Enzyme or catalyst: SHMT1 | SHMT2
Where:
  5,10-Methylene-tetrahydro-folic acid = (6R)-5,10-methylenetetrahydrofolic acid
Follows, from another pathway: L-Alanine + Glyoxylic acid = Pyruvic acid + Glycine ( Glycine and Serine metabolism ); L-Arginine + Glycine = L-Ornithine + Guanidino-acetic acid ( Glycine and Serine metabolism ); Acetyl-CoA + Glycine = CoA + L-2-Amino-3-oxo-butanoic acid ( Glycine and Serine metabolism )

Genes (2): SHMT1, SHMT2